A mathematical model

Component H1
  values: H1 = 0.05 picomolar
  d(H1)/dtime = -beta_I * H1 + A
Component H2
  values: H2 = 1 picomolar
  d(H2)/dtime = beta_I * H1 - beta_C * H2
Component A
  values: t_on = 1316 minute, t_off = 1792 minute, A_max = 6.51 flux
  A = {A_max * (1 - exp((-lamda) * (time - t_on))) / (1 - exp((-lamda) * (t_off - t_on))) if time < t_off and time >= t_on; A_max * exp((-alpha) * (time - t_off)) if time >= t_off; otherwise 0}
Component model_parameters
  values: tau_I = 2.82 minute, tau_C = 23.67 minute, tau_alpha = 25.92 minute, tau_lamda = 24.04 minute
  beta_I = ln(2) / tau_I
  beta_C = ln(2) / tau_C
  alpha = ln(2) / tau_alpha
  lamda = ln(2) / tau_lamda

This is A mathematical model of diurnal variations in human plasma melatonin levels (CellML model, repository Biosimulant/models).

Publication: PMID 9124558

This CellML model runs in OpenCell to recreate the published results. The units have been checked and they are consistent. The model also runs in COR but due to the time being in minutes and the simulation time being 3000 minutes long the model is not ideal for running in COR.
ABSTRACT: Studies in animals and humans suggest that the diurnal pattern in plasma melatonin levels is due to the hormone's rates of synthesis, circulatory infusion and clearance, circadian control of synthesis onset and offset, environmental lighting conditions, and error in the melatonin immunoassay. A two-dimensional linear differential equation model of the hormone is formulated and is used to analyze plasma melatonin levels in 18 normal healthy male subjects during a constant routine. Recently developed Bayesian statistical procedures are used to incorporate correctly the magnitude of the immunoassay error into the analysis. The estimated parameters [median (range)] were clearance half-life of 23.67 (14.79-59.93) min, synthesis onset time of 2206 (1940-0029), synthesis offset time of 0621 (0246-0817), and maximum N-acetyltransferase activity of 7.17(2.34-17.93) pmol x l(-1) x min(-1). All were in good agreement with values from previous reports. The difference between synthesis offset time and the phase of the core temperature minimum was 1 h 15 min (-4 h 38 min-2 h 43 min). The correlation between synthesis onset and the dim light melatonin onset was 0.93. Our model provides a more physiologically plausible estimate of the melatonin synthesis onset time than that given by the dim light melatonin onset and the first reliable means of estimating the phase of synthesis offset. Our analysis shows that the circadian and pharmacokinetics parameters of melatonin can be reliably estimated from a single model.
The original paper reference is cited below:
A mathematical model of diurnal variations in human plasma melatonin levels, Emery N. Brown, Yong Choe, Theresa L. Shanahan, and Charles A. Czeisler, 1997, American Journal of Physiology; Endocrinology and Metabolism , 272, E506-E516. PubMed ID: 9124558